Regulon: T-box(Cys) regulon
Species: Staphylococcus aureus subsp. aureus N315
Database: RegPrecise 3
Biological process: Amino acid metabolism
Effector: Cys-tRNA
Regulator family: RF00230
Regulog: T-box(Cys) - Staphylococcaceae
Regulator type: RNA regulatory element
Size: 2 genes in 1 operons
Method: comparative genomics reconstruction; positions are relative to the first gene's start codon

Regulated operons:
Operon cysE-cysS
  Element: TAAAACGAAGGATTA... at -323 (score 68.3)
  cysE (SA0487): Serine acetyltransferase (EC 2.3.1.30)
  cysS (SA0488): Cysteinyl-tRNA synthetase (EC 6.1.1.16)
